Relations of Homo sapiens HSD3B7 in HumanCyc, through Pathway Commons
Pathway Commons derived these pairs by rule from the database's reactions. Any PMIDs belong to those reactions, and may not test the pair.

HSD3B7 catalyses a step that follows the step catalysed by CYP7A1 [PMID 2384150, 9802883, 10588945, 11067870, 12093894, 12543708 and 2 more]; POR [PMID 21147774].
HSD3B7 catalyses a step that precedes the step catalysed by CYP8B1 [PMID 1400444, 10051404, 11067870, 12679481].
HSD3B7 controls consumption of 7alpha-hydroxycholesterol [PMID 11067870, 12679481].
HSD3B7 controls production of 7alpha-hydroxycholest-4-en-3-one [PMID 11067870, 12679481].